Protocatechualdehyde (cpd16507) in ModelSEED biochemistry

formula C7H6O3, charge 0, mass 137.0; SMILES O=Cc1ccc(O)c(O)c1; InChIKey IBGBGRVKPALMCQ-UHFFFAOYSA-N

Synonyms: 1,2-dihydroxy-4-formylbenzene; 3,4-Dihydroxybenzaldehyde; 3,4-dihydroxybenzaldehyde; 3,4-dihydroxybenzenecarbonal; 3,4-dihydroxybenzyl aldehyde; 4-formyl-1,2-benzenediol; 4-formyl-1,2-dihydroxybenzene; protocatechuic aldehyde

KEGG C16700; MetaCyc CPD-7616; ChEBI 50205; BiGG 34dhbald

Formed in:
- L-Phenylalanine => Protocatechualdehyde (rxn12082)
- Norbelladine => Tyramine + Protocatechualdehyde (rxn12083)
- H2O + Caffeoyl-CoA <=> Acetyl-CoA + Protocatechualdehyde (rxn12674)
- O2 + Resveratrol => p-Hydroxybenzaldehyde + Protocatechualdehyde (rxn22221, EC 1.13.11.-)
- O2 + p-Hydroxybenzaldehyde + Reduced-Flavoproteins <=> H2O + H+ + Protocatechualdehyde + Oxidized-Flavoproteins (rxn25202, EC 1.14.14.1)
- O2 + p-Hydroxybenzaldehyde + Reduced flavin <=> H2O + H+ + Flavin + Protocatechualdehyde (rxn42233)
- 3-(3,4-dihydroxyphenyl)-3-hydroxypropanoate <=> Acetyl-CoA + Protocatechualdehyde (rxn42781)
Consumed in:
- H2O + NAD + Protocatechualdehyde => NADH + 2 H+ + Protocatechuate (rxn12681, EC 1.2.1.67)
- H2O + O2 + Protocatechualdehyde => H2O2 + H+ + Protocatechuate (rxn19191, EC 1.2.3.9)
- S-Adenosyl-L-methionine + Protocatechualdehyde <=> S-Adenosyl-homocysteine + H+ + Vanillin (rxn25203, EC 2.1.1.-)
- Tyramine + Protocatechualdehyde => H2O + H+ + norcraugsodine (rxn41580, EC 4.3.3.-)
- H2O + Protocatechualdehyde + NAD-P-OR-NOP <=> 2 H+ + Protocatechuate + NADH-P-OR-NOP (rxn43715, EC 1.2.1.67)
- 2 H+ + Tyramine + Protocatechualdehyde + Donor-H2 <=> H2O + Norbelladine + Sulfur-Acceptors (rxn55417)